SA 4503
organism not stated, Comparative Toxicogenomics Database, MeSH C101789

Interactions in context:
- SA 4503 binds to and results in increased activity of SIGMAR1 protein (PMID 12409992)
